EC 2.1.1.204: tRNA (cytosine38-C5)-methyltransferase (BRENDA) (part 1 of 2)
Reaction: S-adenosyl-L-methionine + cytosine38 in tRNA = S-adenosyl-L-homocysteine + 5-methylcytosine38 in tRNA
Class: Transferases > Transferring one-carbon groups > Methyltransferases
Synonyms: DNA methyltransferase 2, DnmA, Dnmt2, DNMT2 methyltransferase, hDNMT2, PMT1, pombe methyltransferase 1, transfer RNA aspartic acid methyltransferase 1, TRDMT1, tRNA-aspartic acid methyltransferase 1

Protein in Homo sapiens: studied in [Jurkowski 2008, Jurkowski 2012, Elhardt 2015, Uysal 2015, Khoddami 2013]; TRDMT1 (O14717) [Goll 2006, Shanmugam 2015, Uysal 2016]
Reaction and mechanism in Homo sapiens: S-adenosyl-L-methionine + cytosine38 in tRNA = S-adenosyl-L-homocysteine + 5-methylcytosine38 in tRNA (the enzyme forms a covalent enzyme-substrate intermediate with its target) [Khoddami 2013]
Natural substrates and products in Homo sapiens: S-adenosyl-L-methionine + cytosine38 in tRNA -> S-adenosyl-L-homocysteine + 5-methylcytosine38 in tRNA [Goll 2006]; S-adenosyl-L-methionine + cytosine38 in tRNAAsp -> S-adenosyl-L-homocysteine + 5-methylcytosine38 in tRNAAsp [Jurkowski 2012, Elhardt 2015, Uysal 2015, Shanmugam 2015, Uysal 2016]; the enzyme DNMT2 is responsible for methylation of cytosine 38 in the anticodon loop of aspartic acid transfer RNA instead of transferring methyl group to the cytosine residues of DNA [Uysal 2015]; DNMT2 functions primarily, if not exclusively, as a cytosine 5-methylation RNA methyltransferase with three verified tRNA targets: tRNAAsp, tRNAGly and tRNAVal [Khoddami 2013]; S-adenosyl-L-methionine + cytosine38 in tRNAAsp precursor -> S-adenosyl-L-homocysteine + 5-methylcytosine38 in tRNAAsp precursor [Khoddami 2013]; S-adenosyl-L-methionine + cytosine38 in tRNAGly precursor -> S-adenosyl-L-homocysteine + 5-methylcytosine38 in tRNAGly precursor [Khoddami 2013]; S-adenosyl-L-methionine + cytosine38 in tRNAVal precursor -> S-adenosyl-L-homocysteine + 5-methylcytosine38 in tRNAVal precursor [Khoddami 2013]
Substrates and products in Homo sapiens: S-adenosyl-L-methionine + cytosine38 in tRNA -> S-adenosyl-L-homocysteine + 5-methylcytosine38 in tRNA (in vitro transcribed tRNAAsp is methylated by DNMT2, albeit at reduced efficiency. Human, mouse, and Dictyostelium tRNA all are substrates for human DNMT2. C79, E119, R160 and R162 are essential for the catalytic mechanism of DNMT2) [Jurkowski 2008]; S-adenosyl-L-methionine + cytosine38 in tRNA -> S-adenosyl-L-homocysteine + 5-methylcytosine38 in tRNA (methylates tRNAAsp specifically at cytosine38 in the anticodon loop. Human DNMT2 protein restores methylation in vitro to tRNAAsp from Dnmt2-deficient strains of mouse, Arabidopsis thaliana, and Drosophila melanogaster in a manner that is dependent on preexisting patterns of modified nucleosides. Unmodified tRNAAsp produced by in vitro transcription is not a substrate for DNMT2, which suggests that methylation is guided to cytosine38 by other modifications. Mannosylqueuosine is likely to be involved, because it is unique to tRNAAsp. Analysis of tRNAAsp sequences show complete conservation of the anticodon loop in species whose genomes encode Dnmt2 homologs, but the tRNAAsp anticodon loops in Caenorhabditis elegans and Saccharomyces cerevisiae, which lack Dnmt2 homologs, have diverged) [Goll 2006]; DNMT2 induces a conformational change in the tRNA of the DNMT2-tRNA complex [Jurkowski 2012]; S-adenosyl-L-methionine + cytosine38 in tRNAAsp -> S-adenosyl-L-homocysteine + 5-methylcytosine38 in tRNAAsp (mapping of the tRNA binding site of DNMT2 by systematically mutating surface-exposed lysine and arginine residues to alanine and studying the tRNA methylation activity and binding of the corresponding variants. tRNA specificity determinants and tRNA binding pocket structure in the DNMT2, overview) [Jurkowski 2012]; development and evaluation of 5-azacytidine-mediated RNA immunoprecipitation, a mechanism-based technique in nine steps that exploits the covalent bond formed between an RNA methyltransferase and the cytidine analogue 5-azacytidine to recover RNA targets by immunoprecipitation, overview. High frequency of C>G transversions at the cytosine residues targeted by the enzyme, allowing identification of the specific methylated cytosine(s) in target RNAs. tRNAGly(GCC) bears one DNMT2 target site (C38) [Khoddami 2013]; DNMT2 is able to methylate the cytosine 38 in the anticodon loop of aspartic acid transfer RNA instead of transferring methyl groups to the cytosine residues in the genomic DNA [Uysal 2016]
Cofactors in Homo sapiens: S-adenosyl-L-methionine [Jurkowski 2012, Elhardt 2015, Uysal 2015, Khoddami 2013, Shanmugam 2015, Uysal 2016]
Metals and ions in Homo sapiens: Mg2+ (supports native folding of the substrate tRNA) [Jurkowski 2008]; Mg2+ (required) [Jurkowski 2012, Elhardt 2015]
Inhibitors (-) in Homo sapiens: 5-aza-2'-deoxycytidine (the catalytic mechanism is disrupted by the suicide inhibitor) [Khoddami 2013]; 5-azacytidine (the catalytic mechanism is disrupted by the suicide inhibitor) [Khoddami 2013]
KM in Homo sapiens: Michaelis-Menten kinetic model [Shanmugam 2015]
Function in Homo sapiens: evolution (DNMT2 methylates RNA by employing a DNA methyltransferase-like catalytic mechanism, which is clearly different from the mechanism of other RNA MTases. DNMT2 has changed its substrate specificity from DNA to RNA in the course of its evolution) [Jurkowski 2012]; evolution (the enzyme is a highly conserved cytosine-C5 methyltransferase that introduces the C38 methylation of tRNA-Asp in many species, including lower eukaryotes, plants, insects and humans) [Elhardt 2015]; physiological function (The DNMT2 protein methylates C38 of tRNA-Asp and it has a role in cellular physiology and stress response and its expression levels are altered in cancer tissues) [Elhardt 2015]; evolution (DNMT2 exhibits different expression patterns in different mammalian species. General structure of mammalian DNMTs: the enzymes are composed of three main parts: N-terminal regulatory domain, central linker region, and C-terminal catalytic domain. The N-terminal regulatory domain includes the following subdomains: charge rich-region, proliferating cell nuclear antigen-binding, nuclear localization signal, cytosine-rich zinc finger DNA-binding, polybromo homology, and tetrapeptide chromatin binding. The C-terminal catalytic domain includes six conserved motifs: the motif I contains an AdoMet binding site, the motif IV binds to substrate cytosine at its active site, the motif VI involves glutamyl residues serving as a donor, the motif IX maintains stability of the substrate-binding site, and the motif X functions in formation of the AdoMet binding site. DNMT2 is structurally and functionally different from other DNMTs because it does not possess the N-terminal regulatory domain) [Uysal 2015]; malfunction (the enzyme knockout causes disruption of RNA methyltransferase activity) [Uysal 2015]; physiological function (though DNMT2 has a catalytic domain at its C-terminus, it cannot catalyze either de novo or maintenance methylation process due to the absence of the N-terminal domain that enables other DNMT enzymes to bind DNA sequences and other regulatory proteins. DNMT2 is responsible for methylation of cytosine 38 in the anticodon loop of aspartic acid transfer RNA instead of transferring methyl group to the cytosine residues of DNA) [Uysal 2015]; evolution (the enzyme belongs to the DNMT2 family of cytosine 5-methylation-RNA methyltransferases utilizing only one cysteine in their catalytic pocket) [Khoddami 2013]; metabolism (analysis of aminoacylation of C38-methylated and unmethylated tRNAAsp) [Shanmugam 2015]
Function in Homo sapiens: physiological function (Dnmt2 RNA methyltransferase catalyses the methylation of C38 in the anticodon loop of tRNA-Asp. Cytosine methylation of tRNA-Asp by DNMT2 has a role in translation of proteins containing poly-Asp sequences. Proteins containing poly-Asp sequences in the human proteome often have roles in transcriptional regulation and gene expression. Hence, the Dnmt2-mediated methylation of tRNA-Asp exhibits a post-transcriptional regulatory role by controlling the synthesis of a group of target proteins containing poly-Asp sequences. Cytosine-38 methylation of tRNAAsp increases the rate of its aminoacylation) [Shanmugam 2015]; evolution (the DNMTs encompass three different structural regions: N-terminal regulatory domain, C-terminal catalytic domain and a central linker region. The N-terminal regulatory domain is particularly implicated in determining subcellular localization of the DNMT and in allocating unmethylated DNA strands from hemi-methylated ones. The C-terminal catalytic domain consists of 10 different characteristic motifs, and six of them (I, IV, VI, VIII, IX and X) are evolutionally conserved among mammals. General structure of mammalian DNA methyltransferases (DNMTs), overview. DNMT2 shows structural and functional differences when compared with the other DNMTs, it does not include N-terminal domain, and therefore cannot contribute to de-novo or maintenance methylation process) [Uysal 2016]; physiological function (enzyme DNMT2 carries out methylation of the cytosine 38 in the anticodon loop of aspartic acid transfer RNA. It is not involved in spermatogenesis) [Uysal 2016]
Localisation in Homo sapiens: cytoplasm (human DNMT2 protein (hDNMT2) is primarily localized to the cytoplasm of transfected mouse 3T3 fibroblasts) [Goll 2006]; the major function of the N-terminal domain is to determine subcellular localization of the enzyme [Uysal 2015]
Source tissue in Homo sapiens: Dnmt2 is consistently upregulated in hundreds of tumor samples [Elhardt 2015]; embryo (early) [Uysal 2015]; in humans, DNMT2 mRNA is not transcribed in either any follicular stages of primordial, primary and secondary or in the GV, MI, and MII oocytes at Day 0 or Day 1, except for presence of a limited expression of DNMT2 in the MII oocytes, developmental expression analysis of DNMT2, overview [Uysal 2015]; oocyte [Uysal 2015]; HeLa cell [Khoddami 2013]; expression of DNMTs in spermatogenetic cells in humans, enzyme DNMT2 is not involved, in contrast to the other DNMTs, overview [Uysal 2016]
Variants in Homo sapiens: C292A (about 3fold reduction in RNA binding affinity. Significant residual activity) [Jurkowski 2008]; C79A (about 3fold reduction in RNA binding affinity. No detectable in vitro methylation activity) [Jurkowski 2008]; E119A (mutant binds stronger to RNA than wild-type. No detectable in vitro methylation activity) [Jurkowski 2008]; R160A (no detectable in vitro methylation activity) [Jurkowski 2008]; R162A (no detectable in vitro methylation activity) [Jurkowski 2008]; C79A (site-directed mutagenesis, inactive mutant) [Jurkowski 2012]; E119A (site-directed mutagenesis, inactive mutant) [Jurkowski 2012]; K122A (site-directed mutagenesis, the mutant shows highly reduced activity compared to the wild-type enzyme) [Jurkowski 2012]; K168A (site-directed mutagenesis, the mutant shows only slightly reduced activity compared to the wild-type enzyme) [Jurkowski 2012]; K196A (site-directed mutagenesis, the mutant shows only slightly reduced activity compared to the wild-type enzyme) [Jurkowski 2012]; K241A (site-directed mutagenesis, the mutant shows moderately reduced activity compared to the wild-type enzyme) [Jurkowski 2012]; K251A (site-directed mutagenesis, the mutant shows moderately reduced activity compared to the wild-type enzyme) [Jurkowski 2012]; K254A (site-directed mutagenesis, the mutant shows only slightly reduced activity compared to the wild-type enzyme) [Jurkowski 2012]; K271A (site-directed mutagenesis, the mutant shows only slightly reduced activity compared to the wild-type enzyme) [Jurkowski 2012]; K295A (site-directed mutagenesis, the mutant shows highly reduced activity compared to the wild-type enzyme) [Jurkowski 2012]; K346A (site-directed mutagenesis, the mutant shows only slightly reduced activity compared to the wild-type enzyme) [Jurkowski 2012]; K363A (site-directed mutagenesis, the mutant shows only slightly reduced activity compared to the wild-type enzyme) [Jurkowski 2012]; K367A (site-directed mutagenesis, the mutant shows highly reduced activity compared to the wild-type enzyme) [Jurkowski 2012]; K387A (site-directed mutagenesis, the mutant shows only slightly reduced activity compared to the wild-type enzyme) [Jurkowski 2012]; R160A (site-directed mutagenesis, inactive mutant) [Jurkowski 2012]; R162A (site-directed mutagenesis, inactive mutant) [Jurkowski 2012]; R240A (site-directed mutagenesis, the mutant shows only slightly reduced activity compared to the wild-type enzyme) [Jurkowski 2012]; R275A (site-directed mutagenesis, the mutant shows highly reduced activity compared to the wild-type enzyme) [Jurkowski 2012]
Variants in Homo sapiens: R288A (site-directed mutagenesis, the mutant shows moderately reduced activity compared to the wild-type enzyme) [Jurkowski 2012]; R289A (site-directed mutagenesis, the mutant shows highly reduced activity compared to the wild-type enzyme) [Jurkowski 2012]; R369A (site-directed mutagenesis, the mutant shows moderately reduced activity compared to the wild-type enzyme) [Jurkowski 2012]; R371A (site-directed mutagenesis, the mutant shows highly reduced activity compared to the wild-type enzyme) [Jurkowski 2012]; R84A (site-directed mutagenesis, the mutant shows highly reduced activity compared to the wild-type enzyme) [Jurkowski 2012]; R95A (site-directed mutagenesis, the mutant shows highly reduced activity compared to the wild-type enzyme) [Jurkowski 2012]; D217H (site-directed mutagenesis, the mutant shows activity similar to the wild-type enzyme) [Elhardt 2015]; D226Y (site-directed mutagenesis, the mutant shows activity similar to the wild-type enzyme) [Elhardt 2015]; D255Y (site-directed mutagenesis, the mutant shows activity similar to the wild-type enzyme) [Elhardt 2015]; E185K (site-directed mutagenesis, the mutant shows activity similar to the wild-type enzyme) [Elhardt 2015]; E202Q (site-directed mutagenesis, the mutant shows activity similar to the wild-type enzyme) [Elhardt 2015]; E317G (site-directed mutagenesi, the mutant shows activity similar to the wild-type enzyme) [Elhardt 2015]; E63K (site-directed mutagenesis, the mutation causes a twofold increase in activity compared to the wild-type enzyme) [Elhardt 2015]; G155S (site-directed mutagenesis, the mutation causes an over fourfold decrease in activity compared to the wild-type enzyme) [Elhardt 2015]; G155V (site-directed mutagenesis, almost inactive mutant) [Elhardt 2015]; L257V (site-directed mutagenesis, the mutation causes an over fourfold decrease in activity compared to the wild-type enzyme) [Elhardt 2015]; M72I (site-directed mutagenesis, the mutant shows activity similar to the wild-type enzyme) [Elhardt 2015]; N264S (site-directed mutagenesi, the mutant shows activity similar to the wild-type enzyme) [Elhardt 2015]; R371H (site-directed mutagenesis, almost inactive mutant) [Elhardt 2015]; generation of Dnmt2 knockout (KO) cells [Shanmugam 2015]
Subunits in Homo sapiens: structural modeling of DNMT2, overview [Jurkowski 2012]
pH optimum in Homo sapiens: 7.5 (assay at) [Jurkowski 2008]; 8 (assay at) [Jurkowski 2012, Elhardt 2015]
Temperature optimum in Homo sapiens: 37 °C (assay at) [Elhardt 2015]
Cloning in Homo sapiens: expression in Escherichia coli [Jurkowski 2008]; expression in NIH3T3 cells [Goll 2006]; phylogenetic analysis, recombinant expression of His6-tagged wild-type and mutant enzymes in Escherichia coli [Jurkowski 2012]; recombinant expression of His6-tagged wild-type and mutant enzymes in Escherichia coli strain BL21(DE3) [Elhardt 2015]
Purification in Homo sapiens: recombinant His6-tagged wild-type and mutant enzymes from Escherichia coli to over 90% purity, except for mutant R84A, which is about 75% pure [Jurkowski 2012]; recombinant His6-tagged wild-type and mutant enzymes from Escherichia coli strain BL21(DE3) [Elhardt 2015]
Names used in Homo sapiens: Dnmt2 [Jurkowski 2008, Elhardt 2015, Uysal 2015, Khoddami 2013, Shanmugam 2015, Uysal 2016]; hDNMT2 [Goll 2006]; DNMT2 methyltransferase [Jurkowski 2012]; TRDMT1 [Elhardt 2015, Shanmugam 2015]; tRNA-aspartic acid methyltransferase 1 [Elhardt 2015]; RNA methyltransferase [Shanmugam 2015]; DNA methyltransferase 2 [Uysal 2016]

Protein in Mus musculus: Trdmt1 (O55055) [Uysal 2015, Tuorto 2015, Ehrenhofer-Murray 2017, Shanmugam 2015, Uysal 2016]
Natural substrates and products in Mus musculus: the enzyme DNMT2 is responsible for methylation of cytosine 38 in the anticodon loop of aspartic acid transfer RNA instead of transferring methyl group to the cytosine residues of DNA [Uysal 2015]; S-adenosyl-L-methionine + cytosine38 in tRNAAsp -> S-adenosyl-L-homocysteine + 5-methylcytosine38 in tRNAAsp [Uysal 2015, Ehrenhofer-Murray 2017, Shanmugam 2015, Uysal 2016]; Dnmt2 methylates C38 of tRNA in the bone marrow and modulates the stability and fragmentation of substrate tRNAs [Tuorto 2015]; S-adenosyl-L-methionine + cytosine38 in tRNAAspGTC -> S-adenosyl-L-homocysteine + 5-methylcytosine38 in tRNAAspGTC (Dnmt2-mediated methylation at position C38 in the anticodon loop of tRNA-Asp may have a role in the discrimination between Asp and Glu near-cognate codons) [Tuorto 2015]; S-adenosyl-L-methionine + cytosine38 in tRNAGlyGCC -> S-adenosyl-L-homocysteine + 5-methylcytosine38 in tRNAGlyGCC [Tuorto 2015]; S-adenosyl-L-methionine + cytosine38 in tRNAValAAC -> S-adenosyl-L-homocysteine + 5-methylcytosine38 in tRNAValAAC [Tuorto 2015]; Dnmt2 enzymes are transfer RNA (tRNA) methyltransferases for cytosine-5 methylation, foremost C38 (m5C38) of tRNAAsp. Dnmt2 binds to viral RNA [Ehrenhofer-Murray 2017]; S-adenosyl-L-methionine + cytosine38 in tRNA -> S-adenosyl-L-homocysteine + 5-methylcytosine38 in tRNA [Ehrenhofer-Murray 2017]
Substrates and products in Mus musculus: S-adenosyl-L-methionine + cytosine38 in tRNAAspGTC -> S-adenosyl-L-homocysteine + 5-methylcytosine38 in tRNAAspGTC [Tuorto 2015]; DNMT2 is able to methylate the cytosine 38 in the anticodon loop of aspartic acid transfer RNA instead of transferring methyl groups to the cytosine residues in the genomic DNA [Uysal 2016]
Cofactors in Mus musculus: S-adenosyl-L-methionine [Uysal 2015, Tuorto 2015, Ehrenhofer-Murray 2017, Shanmugam 2015, Uysal 2016]
Activators (+) in Mus musculus: the presence of the nucleotide queuosine (Q) in tRNAAsp strongly stimulates Dnmt2 activity both in vivo and in vitro. Queuine, the respective base, is a hypermodified guanine analogue that is synthesized from guanosine-5'-triphosphate (GTP) by bacteria. Most eukaryotes have queuosine in their tRNA. However, they cannot synthesize it themselves, but rather salvage it from food or from gut microbes. The queuine obtained from these sources comes from the breakdown of tRNAs, where the queuine ultimately is synthesized by bacteria. Queuine thus has been termed a micronutrient [Ehrenhofer-Murray 2017]
KM in Mus musculus: Michaelis-Menten kinetic model [Shanmugam 2015]
Function in Mus musculus: evolution (DNMT2 exhibits different expression patterns in different mammalian species. General structure of mammalian DNMTs: the enzymes are composed of three main parts: N-terminal regulatory domain, central linker region, and C-terminal catalytic domain. The N-terminal regulatory domain includes the following subdomains: charge rich-region, proliferating cell nuclear antigen-binding, nuclear localization signal, cytosine-rich zinc finger DNA-binding, polybromo homology, and tetrapeptide chromatin binding. The C-terminal catalytic domain includes six conserved motifs: the motif I contains an AdoMet binding site, the motif IV binds to substrate cytosine at its active site, the motif VI involves glutamyl residues serving as a donor, the motif IX maintains stability of the substrate-binding site, and the motif X functions in formation of the AdoMet binding site. DNMT2 is structurally and functionally different from other DNMTs because it does not possess the N-terminal regulatory domain) [Uysal 2015]; malfunction (the Dnmt2 knockout mouse model does not exhibit any phenotypic defects in the mouse model. The enzyme knockout causes disruption of RNA methyltransferase activity) [Uysal 2015]; physiological function (though DNMT2 has a catalytic domain at its C-terminus, it cannot catalyze either de novo or maintenance methylation process due to the absence of the N-terminal domain that enables other DNMT enzymes to bind DNA sequences and other regulatory proteins. DNMT2 is responsible for methylation of cytosine 38 in the anticodon loop of aspartic acid transfer RNA instead of transferring methyl group to the cytosine residues of DNA) [Uysal 2015]; malfunction (specific codon mistranslation by tRNAs lacking Dnmt2-dependent methylation causes systematic differences in protein expression, with 153 significantly deregulated proteins among a total of 4094 identified proteins. Enzyme-deficient Dnmt2-/- mice reveal delayed endochondral ossification of the long bones with uantitative differences in the length of the zone of cell maturation and hypertrophy in the epiphyseal plate between wild-type and Dnmt2-/- mice as well as in the length of the trabecular zone between wild-type and Dnmt2-/- mice. The trabecular structures are not only reduced in length but also appear incorrectly interfaced with bone marrow cells. The numbers of capillaries counted in the trabecular zone are significantly reduced. Enzyme-deficient bone marrow cells show an enlarged pool of osteo-progenitors. Haematopoietic phenotype, detailed overview) [Tuorto 2015]
Function in Mus musculus: physiological function (Dnmt2 plays an important role in haematopoiesis and define an additional function of C38 tRNA methylation in the discrimination of near-cognate codons, thereby ensuring accurate polypeptide synthesis, role for Dnmt2 in the regulation of codon fidelity. The enzyme prevents tRNA fragmentation. Enzyme Dnmt2 is required for cell differentiation, e.g. of bone marrow mesenchymal stromal cells and for cell-autonomous differentiation during haematopoiesis) [Tuorto 2015]; malfunction (combined phenotypes for the absence of Dnmt2 and queuosine (Q). The absence of both Dnmt2 and a second tRNA methyltransferase, NSun2 (EC 2.1.1.202), which generates m5C at other tRNA positions, causes embryonic lethality. The complete absence of m5C in Dnmt2/Nsun2 double mutant cells causes reduced protein synthesis and reduced tRNA levels, which is consistent with a role of m5C in translation as well as in tRNA stability (which is regulated by cleavage). A closer inspection of Dnmt2 mutant mice reveals that they have a delay in endochondral ossification and a reduction in haematopoietic stem and progenitor cell populations. Furthermore, mutant mice have cardiac hypertrophy, though cardiac function seems not to be disturbed. In embryonic stem cells, the absence of Dnmt2 is accompanied by increased activity of RNA polymerase II, which is attributed to decreased levels of non-coding RNAs that exert an inhibitory effect on RNA polymerase II. It is proposed that Dnmt2 methylates and stabilizes these RNAs. Mice lacking Dnmt2 are viable and fertile) [Ehrenhofer-Murray 2017]; variations in queuosine (Q) levels during development and in different organs. Organismal roles for tRNA queuosinylation [Ehrenhofer-Murray 2017]; physiological function (the presence of the nucleotide queuosine (Q) in tRNAAsp strongly stimulates Dnmt2 activity both in vivo and in vitro. Dnmt2 methylation and queuosine modification with respect to translation as well as the organismal consequences of the absence of these modifications, modeling of the functional cooperation between these modifications, overview. Protection of tRNAs from endonucleolytic cleavage by Q and m5C38 modification) [Ehrenhofer-Murray 2017]; malfunction (a 30% reduced charging level of tRNA-Asp is observed in Dnmt2 knockout (KO) murine embryonic fibroblast cells. Synthesis of endogenous proteins with poly-Asp sequences is reduced in Dnmt2 KO cells. Protein degradation does not cause reduction of protein level in Dnmt2 KO cells) [Shanmugam 2015]
Function in Mus musculus: metabolism (analysis of aminoacylation of C38-methylated and unmethylated tRNAAsp) [Shanmugam 2015]; physiological function (Dnmt2 RNA methyltransferase catalyses the methylation of C38 in the anticodon loop of tRNA-Asp. Cytosine methylation of tRNA-Asp by DNMT2 has a role in translation of proteins containing poly-Asp sequences. Mouse aspartyl-tRNA synthetase shows a 4 to 5fold preference for C38-methylated tRNA-Asp. Dnmt2-mediated C38 methylation of tRNA-Asp regulates the translation of proteins containing poly-Asp sequences. Cytosine-38 methylation of tRNAAsp increases the rate of its aminoacylation) [Shanmugam 2015]; evolution (the DNMTs encompass three different structural regions: N-terminal regulatory domain, C-terminal catalytic domain and a central linker region. The N-terminal regulatory domain is particularly implicated in determining subcellular localization of the DNMT and in allocating unmethylated DNA strands from hemi-methylated ones. The C-terminal catalytic domain consists of 10 different characteristic motifs, and six of them (I, IV, VI, VIII, IX and X) are evolutionally conserved among mammals. General structure of mammalian DNA methyltransferases (DNMTs), overview. DNMT2 shows structural and functional differences when compared with the other DNMTs, it does not include N-terminal domain, and therefore cannot contribute to de-novo or maintenance methylation process) [Uysal 2016]; malfunction (Dnmt2 knockout mice (Dnmt2-/-) exhibit disruption in the RNA methyltransferase activity) [Uysal 2016]; physiological function (enzyme DNMT2 carries out methylation of the cytosine 38 in the anticodon loop of aspartic acid transfer RNA. It is not involved in spermatogenesis) [Uysal 2016]
Localisation in Mus musculus: the major function of the N-terminal domain is to determine subcellular localization of the enzyme [Uysal 2015]
Source tissue in Mus musculus: embryo (early) [Uysal 2015]; developmental expression analysis of DNMT2, overview [Uysal 2015]; oocyte [Uysal 2015]; adipocyte [Tuorto 2015]; bone marrow cell (primary) [Tuorto 2015]; fibroblast [Tuorto 2015]; haematopoietic cell [Tuorto 2015]; hematopoietic progenitor cell (Lin(neg) Sca1+cKit+ haematopoietic progenitor cells that represent a heterogeneous cell population containing the most primitive haematopoietic cells that have self-renewal capacity and haematopoietic progenitors that give rise to all mature cell types found in peripheral blood for a lifetime) [Tuorto 2015]; mesenchymal stromal cell [Tuorto 2015]; enzyme Dnmt2 is expressed in various mouse tissues [Tuorto 2015]; osteoblast [Tuorto 2015]; embryonic fibroblast [Shanmugam 2015]; expression of DNMTs in spermatogenetic cells in mice, enzyme DNMT2 is not involved, in contrast to the other DNMTs, overview [Uysal 2016]
Variants in Mus musculus: generation of Dnmt2/- knockout mice [Tuorto 2015]; generation of Dnmt2 knockout murine embryonic fibroblast cells [Shanmugam 2015]; generation of Dnmt2 knockout mice [Uysal 2016]
Names used in Mus musculus: Dnmt2 [Uysal 2015, Tuorto 2015, Ehrenhofer-Murray 2017, Shanmugam 2015, Uysal 2016]; RNA methyltransferase [Shanmugam 2015]; TRDMT1 [Shanmugam 2015]; DNA methyltransferase 2 [Uysal 2016]

Protein in Drosophila melanogaster: Mt2 (Q9U6H7) [Schaefer 2010, Genenncher 2018]; studied in [Schaefer 2008, Jurkowski 2008]; Mt2 (Q9VKB3) [Ehrenhofer-Murray 2017]
Natural substrates and products in Drosophila melanogaster: S-adenosyl-L-methionine + cytosine38 in tRNA -> S-adenosyl-L-homocysteine + 5-methylcytosine38 in tRNA (RNA methylation by Dnmt2 protects tRNAs against stress-induced cleavage) [Schaefer 2010]; Dnmt2 enzymes are transfer RNA (tRNA) methyltransferases for cytosine-5 methylation, foremost C38 (m5C38) of tRNAAsp. Dnmt2 binds to viral RNA [Ehrenhofer-Murray 2017]; S-adenosyl-L-methionine + cytosine38 in tRNA -> S-adenosyl-L-homocysteine + 5-methylcytosine38 in tRNA [Ehrenhofer-Murray 2017, Genenncher 2018]; S-adenosyl-L-methionine + cytosine38 in tRNAAsp -> S-adenosyl-L-homocysteine + 5-methylcytosine38 in tRNAAsp [Ehrenhofer-Murray 2017]
Substrates and products in Drosophila melanogaster: S-adenosyl-L-methionine + cytosine38 in tRNA -> S-adenosyl-L-homocysteine + 5-methylcytosine38 in tRNA (methylation of cytosine 38 in the anti-codon lopp of tRNAAsp(GTC), tRNAVal(AAC) and tRNAGly(GCC). Other C38-containing tRNAs-including tRNAMet(ATG), tRNAGlu(CTC), and tRNAHis(GTG) are not detectably methylated in a Dnmt2-dependent manner) [Schaefer 2010]; S-adenosyl-L-methionine + cytosine38 in tRNA-Asp(GUC) -> S-adenosyl-L-homocysteine + 5-methylcytosine38 in tRNA-Asp(GUC) [Genenncher 2018]; S-adenosyl-L-methionine + cytosine38 in tRNAGly(GCC) -> S-adenosyl-L-homocysteine + 5-methylcytosine38 in tRNAGly(GCC) [Genenncher 2018]; S-adenosyl-L-methionine + cytosine38 in tRNAVal(AAC) -> S-adenosyl-L-homocysteine + 5-methylcytosine38 in tRNAVal(AAC) [Genenncher 2018]
Cofactors in Drosophila melanogaster: S-adenosyl-L-methionine [Ehrenhofer-Murray 2017, Genenncher 2018]
Activators (+) in Drosophila melanogaster: the presence of the nucleotide queuosine (Q) in tRNAAsp strongly stimulates Dnmt2 activity both in vivo and in vitro. Queuine, the respective base, is a hypermodified guanine analogue that is synthesized from guanosine-5'-triphosphate (GTP) by bacteria. Most eukaryotes have queuosine in their tRNA. However, they cannot synthesize it themselves, but rather salvage it from food or from gut microbes. The queuine obtained from these sources comes from the breakdown of tRNAs, where the queuine ultimately is synthesized by bacteria. Queuine thus has been termed a micronutrient [Ehrenhofer-Murray 2017]
Function in Drosophila melanogaster: malfunction (Drosophila Dnmt2 mutants show reduced viability under stress conditions, and Dnmt2 relocalizes to stress granules following heat shock) [Schaefer 2010]; physiological function (RNA methylation by Dnmt2 protects tRNAs against stress-induced cleavage by ribonuclease) [Schaefer 2010]; malfunction (combined phenotypes for the absence of Dnmt2 and queuosine (Q). Consequences of absence of Dnmt2 in flies: transposon silencing, stress resistance and immune control of pathogens. Drosophila Dnmt2 mutants lack obvious growth or developmental phenotypes. Dnmt2 mutant flies furthermore show increased viral load and have an activated innate immune response. Conversely, Dnmt2 overexpression reduces infection of Drosophila with Wolbachia and reduces rates of cytoplasmic incompatibility caused by Wolbachia. Drosophila lacking Dnmt2 is viable and fertile) [Ehrenhofer-Murray 2017]; variations in queuosine (Q) levels during development and in different organs. Organismal roles for tRNA queuosinylation [Ehrenhofer-Murray 2017]; physiological function (the presence of the nucleotide queuosine (Q) in tRNAAsp strongly stimulates Dnmt2 activity both in vivo and in vitro. Dnmt2 methylation and queuosine modification with respect to translation as well as the organismal consequences of the absence of these modifications, modeling of the functional cooperation between these modifications, overview. Dnmt2 is required for silencing of Invader4 retrotransposons, but not for pericentric heterochromatin silencing. Heat shock of flies is accompanied by the appearance of tRNA fragments whose levels are increased in the absence of Dnmt2, showing a protective role for Dnmt2-mediated methylation against endonucleolytic cleavage. One function of Dnmt2 enzymes may be to suppress aberrant tRNA fragmentation and thus to ensure the correct regulation of siRNA pathways under stressful conditions. Protection of tRNAs from endonucleolytic cleavage by Q and m5C38 modification) [Ehrenhofer-Murray 2017]; malfunction (mutation in (cytosine-5) RNA methyltransferase Dnmt2, which targets mostly tRNAs, impacts the expression of mobile element-derived sequences and affects DNA repeat integrity in Drosophila melanogaster. Reduced tRNA stability in the RCMT mutant indicates that tRNA-dependent processes affect mobile element expression and DNA repeat stability. Loss of Dnmt2 function causes moderate effects under standard conditions, while heat shock exacerbates these effects. Inefficient silencing of stress-induced transposable elements (TEs) in Dnmt2 mutants, long-lasting TE expression changes in Dnmt2 mutants after heat shock. Dnmt2 mutant phenotype implicated Dnmt2 function in retrotransposon regulation in Drosophila, resulting in silencing defects of long terminal repeat (LTR)-containing transposable elements (TEs) and impaired telomere integrity. P2 expression increases steadily in Dnmt2 mutant males, while expression is only transient in controls (P2). In addition, Dnmt2 mutants displays increasing Inv4 transcript levels (P3). RCMT mutants display genetic changes involving Tag-Inv4. Heat-shock-dependent Inv4 expression is independent of DNA methylation. NSun2 mutants show heat-shock-independent TE expression changes. Dnmt2 mutants accumulate small RNA pathway substrate RNAs, and a catalytically mutant Dnmt2 rescues TE expression changes) [Genenncher 2018]
Function in Drosophila melanogaster: physiological function (Dnmt2 proteins are highly conserved (cytosine-5) methyltransferases that methylate specific tRNAs instead of genomic DNA. Dnmt2-mediated effects are mostly heat shock dependent. Connection between Dnmt2 and transposable element (TE) silencing) [Genenncher 2018]
Localisation in Drosophila melanogaster: cytoplasm (granular cytoplasmic distribution with minor signals in the nucleus. Large structures appear in the cytoplasm and in the nucleus upon heat stress) [Schaefer 2010]; cytoplasm (Dnmt2 is both a cytoplasmic and a nuclear protein) [Schaefer 2008]; nucleus (Dnmt2 is both a cytoplasmic and a nuclear protein. A significant amount of Dnmt2 is bound to the nuclear matrix. Dnmt2-EGFP(enhanced-green-fluorescent-protein) enters prophase nuclei and shows a spindle-like localization pattern during mitotic divisions. This localization is microtubule dependent. Dnmt2 can access DNA during mitotic cell divisions) [Schaefer 2008]

References:
[Schaefer 2010] Schaefer, M.; Pollex, T.; Hanna, K.; Tuorto, F.; Meusburger, M.; Helmm M.; Lyko, F. RNA methylation by Dnmt2 protects transfer RNAs against stress-induced cleavage (2010), Genes Dev., 24, 1590-1595.
[Schaefer 2008] Schaefer, M.; Steringer, J.P.; Lyko, F. The Drosophila cytosine-5 methyltransferase Dnmt2 is associated with the nuclear matrix and can access DNA during mitosis (2008), PLoS One, 3, e1414.
[Jurkowski 2008] Jurkowski, T.P.; Meusburger, M.; Phalke, S.; Helm, M.; Nellen, W.; Reuter, G.; Jeltsch, A. Human DNMT2 methylates tRNA(Asp) molecules using a DNA methyltransferase-like catalytic mechanism (2008), RNA, 14, 1663-1670.
[Goll 2006] Goll, M.G.; Kirpekar, F.; Maggert, K.A.; Yoder, J.A.; Hsieh, C.L.; Zhang, X.; Golic, K.G.; Jacobsen, S.E.; Bestor, T.H. Methylation of tRNAAsp by the DNA methyltransferase homolog Dnmt2 (2006), Science, 311, 395-398.
[Jurkowski 2012] Jurkowski, T.P.; Shanmugam, R.; Helm, M.; Jeltsch, A. Mapping the tRNA binding site on the surface of human DNMT2 methyltransferase (2012), Biochemistry, 51, 4438-4444.
[Elhardt 2015] Elhardt, W.; Shanmugam, R.; Jurkowski, T.P.; Jeltsch, A. Somatic cancer mutations in the DNMT2 tRNA methyltransferase alter its catalytic properties (2015), Biochimie, 112, 66-72.
[Uysal 2015] Uysal, F.; Akkoyunlu, G.; Ozturk, S. Dynamic expression of DNA methyltransferases (DNMTs) in oocytes and early embryos (2015), Biochimie, 116, 103-113.
[Tuorto 2015] Tuorto, F.; Herbst, F.; Alerasool, N.; Bender, S.; Popp, O.; Federico, G.; Reitter, S.; Liebers, R.; Stoecklin, G.; Groene, H.J.; Dittmar, G.; Glimm, H.; Lyko, F. The tRNA methyltransferase Dnmt2 is required for accurate polypeptide synthesis during haematopoiesis (2015), EMBO J., 34, 2350-2362.
[Khoddami 2013] Khoddami, V.; Cairns, B.R. Identification of direct targets and modified bases of RNA cytosine methyltransferases (2013), Nat. Biotechnol., 31, 458-464.
[Ehrenhofer-Murray 2017] Ehrenhofer-Murray, A.E. Cross-talk between Dnmt2-dependent tRNA methylation and queuosine modification (2017), Biomolecules, 7, 14 .
[Shanmugam 2015] Shanmugam, R.; Fierer, J.; Kaiser, S.; Helm, M.; Jurkowski, T.P.; Jeltsch, A. Cytosine methylation of tRNA-Asp by DNMT2 has a role in translation of proteins containing poly-Asp sequences (2015), Cell Discov., 1, 15010 .
[Genenncher 2018] Genenncher, B.; Durdevic, Z.; Hanna, K.; Zinkl, D.; Mobin, M.B.; Senturk, N.; Da Silva, B.; Legrand, C.; Carre, C.; Lyko, F.; Schaefer, M. Mutations in cytosine-5 tRNA methyltransferases impact mobile element expression and genome stability at specific DNA repeats (2018), Cell Rep., 22, 1861-1874 .
[Uysal 2016] Uysal, F.; Akkoyunlu, G.; Ozturk, S. DNA methyltransferases exhibit dynamic expression during spermatogenesis (2016), Reprod. Biomed. Online, 33, 690-702 .